Reaction: alpha-D-galactose + RH = an alpha-D-galactoside + H2O
Not balanced or not checked.
Compounds:
- alpha-D-galactose (MNXM1364486; chebi:28061), C6H12O6, charge 0, SMILES OC[C@H]1O[C@H](O)[C@H](O)[C@@H](O)[C@H]1O
- RH (MNXM681118; seedM:cpd28035), *, charge 0, SMILES [*]
- an alpha-D-galactoside (MNXM41032; chebi:46953), C6H11O6*, charge 0, SMILES [*]O[C@H]1O[C@H](CO)[C@H](O)[C@H](O)[C@H]1O
- H2O (WATER; mnx:WATER), H2O, charge 0, SMILES [H]O[H]

The same reaction in each source database:
- ModelSEED: H2O + Alpha-D-Galactosides = alpha-D-Galactose + RH

Names: alpha-D-galactosidase; RXN-12088.c; alpha-D-galactoside galactohydrolase; alpha-galactosidase; alpha-galactosidase A; alpha-galactoside galactohydrolase; melibiase; RXN-12088.l
EC numbers: 3.2.1.22 (alpha-galactosidase)
Source identifiers: ModelSEED rxn22382, ModelSEED rxn22383
MetaNetX MNXR176264
